Reaction: O2 + 2,3-Dihydroxy-p-cumate <-> 2-Hydroxy-3-carboxy-6-oxo-7-methylocta-2,4-dienoate (SABIO-RK)